Polycomb repressive complex 1, RING2-PCGF4-CBX8-PHC2 variant
Organism: Homo sapiens
Complex Portal accession: CPX-7555
Also called: RING1B-BMI1-CBX8-PHC2 complex; cPRC1.4 complex; Canonical PRC1 complex

E3 ubiquitin-protein ligase that acts as a transcriptional repressor by mediating the monoubiquitination of Lys-119 of histone H2A, compacting chromatin, stalling RNA polymerase II and transcriptionally silencing genes. CBX8 appears to be active during mitosis and interacts with the phosphatidylinositol 3,4,5-trisphosphate 3-phosphatase and dual-specificity protein phosphatase PTEN (P60484).

Properties: The RNF2 and PCGF components associate through extensive contacts between partially hydrophilic surfaces of their RING fingers, forming a heterodimeric RING ubiquitin ligase. The Ub-like motif in RNF2 binds the CBX protein. Ub-like motifs of PCGF2/4 proteins bind PHC family members. PRC1 aggregates may form in a cooperativity-driven, hierarchical manner, for example through heterodimerization of RING1-RNF2. MBT domain (IPR004092) proteins are often found associated with these complexes.

Gene Ontology: chromatin (GO:0000785); heterochromatin formation (GO:0031507); PRC1 complex (GO:0035102); negative regulation of DNA-templated transcription (GO:0045892); histone ubiquitin ligase activity (H2A-K119 specific) (GO:0140862)

Components:
BMI1 (Polycomb complex protein BMI-1, UniProt P35226)
PHC2 (Polyhomeotic-like protein 2, UniProt Q8IXK0)
RNF2 (E3 ubiquitin-protein ligase RING2, UniProt Q99496)
CBX8 (Chromobox protein homolog 8, UniProt Q9HC52)

EC: 2.3.2.27
PDB structures: 2H0D, 7ND1
Evidence: biological system reconstruction evidence based on inference from background scientific knowledge used in manual assertion (ECO:0005547)
References: PMID 28087428, PMID 33202645, PMID 34009336, PMID 34592789, PMID 34680880